Curated chemical-gene interactions, Comparative Toxicogenomics Database
Organism: organism not stated

The compound results in decreased expression of:
- CCL2, CCR2 (PMID 22384159)

Compound: 17-ethynyl-5-androstene-3, 7, 17-triol (MeSH C524733)
